UMP biosynthesis via de novo pathway in Streptococcus pyogenes serotype M5 (strain Manfredo)

Class: Pyrimidine metabolism

Member: Putative dihydroorotate dehydrogenase A (fumarate), gene pyrD (SpyM50695), UniProt A2RDV3, EC 1.3.98.1
  (S)-dihydroorotate + fumarate = orotate + succinate [RHEA:30059]
  Cofactors: FMN
  Location: Cytoplasm
  Function: Catalyzes the conversion of dihydroorotate to orotate with fumarate as the electron acceptor.

Sub-pathway: (S)-dihydroorotate from bicarbonate
Step 1 of 3: Carbamoyl phosphate synthase large chain, gene carB (SpyM51164), UniProt A2RF60, EC 6.3.4.16, 6.3.5.5
  hydrogencarbonate + L-glutamine + 2 ATP + H2O = carbamoyl phosphate + L-glutamate + 2 ADP + phosphate + 2 H(+) [RHEA:18633]
  hydrogencarbonate + NH4(+) + 2 ATP = carbamoyl phosphate + 2 ADP + phosphate + 2 H(+) [RHEA:18029]
  Cofactors: Mg(2+), Mn(2+)
  Function: Large subunit of the glutamine-dependent carbamoyl phosphate synthetase (CPSase). CPSase catalyzes the formation of carbamoyl phosphate from the ammonia moiety of glutamine, carbonate, and phosphate donated by ATP, constituting the first step of 2 biosynthetic pathways, one leading to arginine and/or urea and the other to pyrimidine nucleotides. The large subunit (synthetase) binds the substrates ammonia (free or transferred from glutamine from the small subunit), hydrogencarbonate and ATP and carries out an ATP-coupled ligase reaction, activating hydrogencarbonate by forming carboxy phosphate which reacts with ammonia to form carbamoyl phosphate.
  Evidence for the pathway: by sequence model
Step 2 of 3: Aspartate carbamoyltransferase catalytic subunit, gene pyrB (SpyM51166), UniProt A2RF62, EC 2.1.3.2
  carbamoyl phosphate + L-aspartate = N-carbamoyl-L-aspartate + phosphate + H(+) [RHEA:20013]
  Function: Catalyzes the condensation of carbamoyl phosphate and aspartate to form carbamoyl aspartate and inorganic phosphate, the committed step in the de novo pyrimidine nucleotide biosynthesis pathway.
  Evidence for the pathway: by sequence model

Sub-pathway: UMP from orotate
Step 1 of 2: Orotate phosphoribosyltransferase, gene pyrE (SpyM51104), UniProt A2RF04, EC 2.4.2.10
  orotidine 5'-phosphate + diphosphate = orotate + 5-phospho-alpha-D-ribose 1-diphosphate [RHEA:10380]
  Cofactors: Mg(2+)
  Evidence for the pathway: by sequence model
Step 2 of 2: Orotidine 5'-phosphate decarboxylase, gene pyrF (SpyM51105), UniProt A2RF05, EC 4.1.1.23
  orotidine 5'-phosphate + H(+) = UMP + CO2 [RHEA:11596]
  Evidence for the pathway: by sequence model
